MNXR97482: DITP nuclear transport

Reaction: dITP (MNXM728062) [side 1] = dITP (MNXM728062) [side 2]
Mass and charge balanced. Transport between compartments.
Compounds:
- dITP (MNXM728062; chebi:61382), C10H11N4O13P3, charge -4, SMILES O=C1NC=NC2=C1N=CN2[C@H]1C[C@H](O)[C@@H](COP(=O)([O-])OP(=O)([O-])OP(=O)([O-])[O-])O1

The same reaction in each source database:
- BiGG DITPtn (DITP nuclear transport): DITP(4-) [nucleus] = DITP(4-) [cytosol]
- BiGG EX_ditp_e (EX ditp): DITP(4-) [model boundary] = DITP(4-) [extracellular]
- BiGG HMR_7900 (HMR 7900): DITP(4-) [extracellular] = DITP(4-) [cytosol]
- VMH DITPtn: dITP(4-) [cytosol] => dITP(4-) [nucleus]
- VMH HMR_7899: dITP(4-) [cytosol] => dITP(4-) [mitochondrion]
- VMH HMR_7900: dITP(4-) [cytosol] => dITP(4-) [extracellular]
